Mitochondrial endopeptidase ClpXP complex
Organism: Drosophila melanogaster
Complex Portal accession: CPX-27464
Also called: mitochondrial ClpXP complex; ClpXP complex; ClpP-ClpX complex
Assembly: Hetero 26-mer

ATP-dependent serine protease which degrades proteins, potentially playing a central housekeeping function. May contribute to mitochondrial protein quality control by degrading misfolded proteins.

Properties: ClpX assembles into hexameric rings that bind coaxially to the ClpP tetradecamer forming a barrel-like holoenzyme complex. The six Ile-Gly-Phe loops of a ClpX hexamer dock in the hydrophobic pockets located near the outer edge of the apical surface of each ClpP heptameric ring. Binding of these hexameric ATPases to the ClpP tetradecamer mediates unfolding of substrates in an ATP-dependent manner. The unfolded polypeptide is threaded into the ClpP inner chamber through the axial channel and degraded.

Gene Ontology: serine-type endopeptidase activity (GO:0004252); endopeptidase Clp complex (GO:0009368); mitochondrial matrix (GO:0005759); proteolysis (GO:0006508); ATP-dependent peptidase activity (GO:0004176)

Components:
ClpX (UniProt A0A0B4LID7), 12 copies
ClpP (UniProt Q9VKY3), 14 copies

EC: 3.4.21.92
Evidence: biological system reconstruction evidence based on inference from background scientific knowledge used in manual assertion (ECO:0005547)
References: PMID 28814717